# 3-Guanidinopropanoate
KEGG compound C03065
Also called: Guanidinopropionic acid

## Properties
Formula: C4H9N3O2
Exact mass: 131.0695
Mol weight: 131.13

## Reactions
3-Guanidinopropanoate + H2O <=> beta-Alanine + Urea (R00913, EC 3.5.3.17)

## Comment
Same as: D12779

## Cross-references
CAS: 353-09-3
PubChem: 5965
ChEBI: 15968
J-GLOBAL: J193.824J
